Pathway figure: IGF-1 signaling pathways
Paper: Mechanisms of IGF-1-Mediated Regulation of Skeletal Muscle Hypertrophy and Atrophy. Tadashi Yoshida, et al. Cells. 2020 Sep;9(9):1970. PMC7564605, F1
Candidate Homo sapiens genes, from OCR of the figure and alias matching: IGF1, IGFALS, IGF1R, IRS1, SMAD2, SMAD3, SMAD5, SMAD1, PTEN, PDK1, SMAD4, GSK3B, TSC2, TSC1, RHEB, BNIP3, CTNNB1, EIF4E, ULK1
Candidate Mus musculus genes, from OCR of the figure and alias matching: Igfals, Igf1r, Smad2, Smad3, Smad5, Smad1, Pten, Pdk1, Mir486, Smad4, Gsk3b, Tsc2, Tsc1, Rheb, Bnip3, Ctnnb1, Eif4e, Ulk1

Caption: IGF-1 signaling pathways. In the figure, the signaling molecules and miRNAs that activate protein synthesis and/or inhibit protein degradation are shown in green, while the ones that inhibit protein synthesis and/or activate protein degradation are shown in blue. The majority of IGF-1 in the body are bound to IGFBP and IGFALS, and its activity is suppressed. Once IGF-1 binds to IGF-1R, IRS-1 and PI3K are recruited and activated. PI3K converts PIP2 to PIP3, which activates PDK1 and Akt. Akt activates protein synthesis via activation of ribosomal protein S6 and the translation initiation factor eIF4E downstream of mTORC1, and activation of β-catenin and eIF2B downstream of GSK3β. Akt can suppress UPS activity via inhibition of FoxO-mediated transcription of E3 ubiquitin ligases MAFbx/Atrogin-1, MUSA1, and SMART. MuRF1 expression is induced by cytokines such as TNF-α via NF-κB pathway. Akt could phosphorylate IκΒ and activate the NF-κΒ pathway, although it has not been shown in skeletal muscle and multiple studies have shown IGF-1 activation does not alter MuRF1 expression. Myostatin and BMP signaling compete against each other for their usage of Smad4. Activation of myostatin inhibits BMP-mediated Smad1/5/8 translocation to the nucleus, thus inhibiting MUSA1-mediated UPS activity. Akt can also downregulate ActRIIB and inhibit ALK4/5 via unknown mechanisms. Although it has not been shown in skeletal muscle, Akt can interact directly with unphosphorylated Smad3 to sequester it outside the nucleus. Several miRNAs have been shown to regulate IGF-1 signaling. miR-486 is inhibited by the myostatin/Smad pathway, resulting in inhibition of IGF-1 signaling via PTEN increase. miR-1 and miR-133 target IGF-1 and IGF-1R, respectively, and their expression is reduced during muscle hypertrophy. IRS-1 could be inhibited by miR-128 and miR-15. LncIRS1 (not shown in the figure), which is upregulated in hypertrophic muscles, can act as sponge for miR-15, resulting in activation of IRS-1. Note that studies have shown conflicting evidence on miR-29′s role in IGF-1 signaling in skeletal muscle, and it may potentiate or inhibit IGF-1 signaling. Pathways that are unclear and/or not shown in skeletal muscle are shown in dotted lines.
